A drug group

Class:
* Blood modifier agent
* DG01950  Antithrombotic agent
* DG01511  Thrombin inhibitor
* DG03320  Direct oral anticoagulant (DOAC)
* Transporter substrate
* DG01665  ABCB1 substrate

The drug group described above: Dabigatran
KEGG drug group DG00164

Members:
* D09707  Dabigatran (USAN/INN)
* D07144  Dabigatran etexilate (USAN/INN)
* D07082  Dabigatran etexilate mesylate (USAN); Dabigatran etexilate methanesulfonate (JAN)  <JP/US>

Comment:
* ATC code: B01AE07
